RHEA:82251: trans-4-coumaroylshikimate + reduced [NADPH--hemoprotein reductase] + O2 = 5-O-[(E)-caffeoyl]-shikimate + oxidized [NADPH--hemoprotein reductase] + H2O + H(+)

Left side:
- trans-4-coumaroylshikimate [4-coumaroylshikimate]: CHEBI:57768; formula C16H15O7, charge -1; SMILES O=C(/C=C/c1ccc(O)cc1)O[C@@H]1CC(C(=O)[O-])=C[C@@H](O)[C@H]1O
- reduced [NADPH--hemoprotein reductase]: GENERIC:11964; reactive part FMNH2 (CHEBI:57618)
- O2 [dioxygen]: CHEBI:15379; formula O2, charge 0; SMILES O=O
Right side:
- 5-O-[(E)-caffeoyl]-shikimate [5-[(E)-caffeoyl]shikimate]: CHEBI:91005; formula C16H15O8, charge -1; SMILES O=C(/C=C/c1ccc(O)c(O)c1)O[C@@H]1CC(C(=O)[O-])=C[C@@H](O)[C@H]1O
- oxidized [NADPH--hemoprotein reductase]: GENERIC:11965; reactive part FMN (CHEBI:58210)
- H2O [water]: CHEBI:15377; formula H2O, charge 0; SMILES O
- H(+) [hydron]: CHEBI:15378; formula H, charge 1; SMILES [H+]
Reaction SMILES (left to right): O=C(/C=C/C1=CC=C(O)C=C1)O[C@@H]1CC(C(=O)[O-])=C[C@@H](O)[C@H]1O.CC1=C(C)C=C2C(=C1)NC1=C(NC(=O)NC1=O)N2C[C@H](O)[C@H](O)[C@H](O)COP(=O)([O-])[O-].O=O>>O=C(/C=C/C1=CC=C(O)C(O)=C1)O[C@@H]1CC(C(=O)[O-])=C[C@@H](O)[C@H]1O.CC1=C(C)C=C2C(=C1)/N=C1/C(=O)[N-]C(=O)N=C1N2C[C@H](O)[C@H](O)[C@H](O)COP(=O)([O-])[O-].[H]O[H].[H+]
Status: approved, chemically balanced.
Cross-references: MetaCyc RXN-2581; KEGG R06582

Literature: PMID:17160453, PMID:11429408, PMID:2821918, PMID:19779199
